MNXR191708: L-isoleucine:acetoacetyl-CoA ligase (tenuazonic acid-forming)

Reaction: acetoacetyl-CoA (MNXM1103802) + ATP (MNXM3) + L-isoleucine (MNXM728337) = tenuazonic acid (MNXM1108514) + diphosphate (MNXM11) + H(+) (MNXM1) + CoA (MNXM727276) + AMP (MNXM728294)
Mass and charge balanced.
Compounds:
- acetoacetyl-CoA (MNXM1103802; chebi:57286), C25H36N7O18P3S, charge -4, SMILES CC(=O)CC(=O)SCCNC(=O)CCNC(=O)[C@H](O)C(C)(C)COP(=O)([O-])OP(=O)([O-])OC[C@H]1O[C@@H](N2C=NC3=C2N=CN=C3N)[C@H](O)[C@@H]1OP(=O)([O-])[O-]
- ATP (MNXM3; chebi:30616), C10H12N5O13P3, charge -4, SMILES NC1=NC=NC2=C1N=CN2[C@@H]1O[C@H](COP(=O)([O-])OP(=O)([O-])OP(=O)([O-])[O-])[C@@H](O)[C@H]1O
- L-isoleucine (MNXM728337; chebi:58045), C6H13NO2, charge 0, SMILES CC[C@H](C)[C@H]([NH3+])C(=O)[O-]
- tenuazonic acid (MNXM1108514; chebi:9440), C10H15NO3, charge 0, SMILES CC[C@H](C)[C@@H]1NC(=O)C(C(C)=O)C1=O
- diphosphate (MNXM11; chebi:33019), HO7P2, charge -3, SMILES [H]OP(=O)([O-])OP(=O)([O-])[O-]
- H(+) (MNXM1; mnx:PROTON), H, charge 1, SMILES [H+]
- CoA (MNXM727276; chebi:57287), C21H32N7O16P3S, charge -4, SMILES CC(C)(COP(=O)([O-])OP(=O)([O-])OC[C@H]1O[C@@H](N2C=NC3=C2N=CN=C3N)[C@H](O)[C@@H]1OP(=O)([O-])[O-])[C@@H](O)C(=O)NCCC(=O)NCCS
- AMP (MNXM728294; chebi:456215), C10H12N5O7P, charge -2, SMILES NC1=NC=NC2=C1N=CN2[C@@H]1O[C@H](COP(=O)([O-])[O-])[C@@H](O)[C@H]1O
EC numbers: 6.3.2.50 (tenuazonic acid synthetase)

The same reaction in each source database:
- KEGG R11723 (L-isoleucine:acetoacetyl-CoA ligase (tenuazonic acid-forming)): ATP + L-Isoleucine + Acetoacetyl-CoA <=> AMP + Diphosphate + Tenuazonic acid + CoA
- MetaCyc RXN-18314: ATP + L-isoleucine + acetoacetyl-CoA => AMP + diphosphate + tenuazonic acid + coenzyme A + H+
